MNXR123506: cis,cis-delta5,23-3-hydroxyC42:2-[acyl-carrier protein] dehydratase

Reaction: a cis,cis-delta5,23-3-hydroxyC42:2-[acp] = a trans-delta2-cis,cis-delta5,23-C42:3-[acp] + H2O
Mass and charge balanced.
EC numbers: 4.2.1.M1

The same reaction in each source database:
- MetaCyc RXN1G-214: a cis,cis-delta5,23-3-hydroxyC42:2-[acp] => a trans-delta2-cis,cis-delta5,23-C42:3-[acp] + H2O
- ModelSEED rxn26590 (cis,cis-delta5,23-3-hydroxyC42:2-[acyl-carrier protein] dehydratase; RXN1G-214.c): a cis,cis-delta5,23-3-hydroxyC42:2-[acp] = H2O + a trans-delta2-cis,cis-delta5,23-C42:3-[acp]
